Organism: Homo sapiens

Receptors in cell-cell communication lists:
1. gp130: listed by Kirouac 2010

Ligand: ciliary neurotrophic factor (CNF)